A biochemical reaction

[Equation]
1,7-Dimethylxanthine + NADPH + H+ + Oxygen <=> 7-Methylxanthine + NADP+ + Formaldehyde + H2O

[Compounds]
H2O (C00001, H2O)
NADPH (C00005, C21H30N7O17P3)
NADP+ (C00006, C21H29N7O17P3)
Oxygen (C00007, O2)
Formaldehyde (C00067, CH2O)
H+ (C00080, H)
1,7-Dimethylxanthine (C13747, C7H8N4O2)
7-Methylxanthine (C16353, C6H6N4O2)

[Substrate-product pairs]
NADPH / NADP+ (RC00001)
1,7-Dimethylxanthine / 7-Methylxanthine (RC00334)
Formaldehyde / 1,7-Dimethylxanthine (RC01797)

[Pathways]
Caffeine metabolism (map00232)
Metabolic pathways (map01100)
Biosynthesis of secondary metabolites (map01110)
Microbial metabolism in diverse environments (map01120)

[Modules]
Caffeine degradation, caffeine => xanthine (M00915)

The reaction described above: paraxanthine:oxygen oxidoreductase (N1-demethylating)
KEGG reaction R07958

[Enzymes]
methylxanthine N1-demethylase (EC 1.14.13.178)

[Orthologs]
methylxanthine N1-demethylase (ndmA, K21722)

[Cross-references]
RHEA: 36286
